cytokine;growthfactor
Organism: Homo sapiens
Source: CellPhoneDB, secreted class

Members (39):
BMP10, BMP15, BMP2, BMP4, BMP5, BMP6, BMP7, BMP8A, CSF1, CSF2, CSF3, CXCL1, CXCL12, GDF1, GDF10, GDF11, GDF2, GDF3, GDF5, GDF6, GDF7, GDF9, IL11, IL12A, IL2, IL3, IL34, IL4, IL5, IL6, IL7, IL9, LEFTY1, LEFTY2, LIF, MSTN, NODAL, PPBP, TGFB3